NAC007 regulon
Arabidopsis thaliana, AGRIS AtRegNet

Regulator gene: AT1G12260, NAC 007

Activated targets (1):
- VND7 (AT1G71930), vascular related NAC-domain protein 7: direct, PMID 25265867

Targets with no stated sign (1):
- IRX6 (AT5G15630), COBRA-like extracellular glycosyl-phosphatidyl inositol-anchored protein family: direct, Taylor-Teeples et al. 2014, PMID 25533953
